Pathway figure: Cyclin–CDK complexes and the cyclin D–CDK4/6–p16–Rb pathway in the cell cycleThe cell cycle is regulated by cyclins and checkpoints, with different cyclins (and cyclin–CDK combinations) and checkpoints acting at phase transition of the cell cycle
Paper: Ribociclib (LEE011): mechanism of action and clinical impact of this selective cyclin-dependent kinase 4/6 inhibitor in various solid tumors. Debu Tripathy, et al. Clin Cancer Res. ;23(13):3251-3262. PMC5727901, Figure 1
Possible Homo sapiens genes, matched automatically to the figure's text: MTOR, CDK4, CDK6, CDK1, CDK2

Caption: The role of cyclin–CDK complexes and the cyclin D–CDK4/6–p16–Rb pathway in the cell cycleThe cell cycle is regulated by cyclins and checkpoints, with different cyclins (and cyclin–CDK combinations) and checkpoints acting at phase transition of the cell cycle. At the G1–S cell cycle checkpoint, mutiple mitogenic pathways including ER and PI3K/AKT/mTOR promote the synthesis of cyclin D, which associates with and activates CDK4/6. Activated CDK4/6 phosphorylates the Rb protein to disrupt its sequestering interaction with E2F, releasing its transcription effect and allowing the expression of genes necessary for cell cycle progression, including cyclin E. Cyclin E associates with CDK2, which further phosphorylates Rb, resulting in progression of the cell cycle past the restriction point and irreversible S phase entry. Additional cyclin–CDK complexes act at further cell cycle checkpoints; cyclin A–CDK2 enables the S–G2 transition, and cyclin A–CDK1 and cyclin B–CDK1 facilitate the onset and progression of mitosis, respectively (). Selective inhibitors of CDK4/6, such as ribociclib, act directly on the cyclin D–CDK4/6–p16–Rb pathway to block cell cycle progression. The pathway may also be impacted by inhibitors of other pathways acting upstream of CDK4/6, providing a rationale for dual inhibition.CDK, cyclin-dependent kinase; ER, estrogen receptor; HER2, human epidermal growth factor receptor-2; IGF1R, insulin-like growth factor 1 receptor; MAPK, mitogen-activated protein kinase; RTK, receptor tyrosine kinase.
